Reaction catalysed:
- (S,S)-tartrate = oxaloacetate + H2O
Rhea reactions: (S,S)-tartrate = oxaloacetate + H2O (RHEA:18289)
Cofactors recorded on its proteins: [4Fe-4S] cluster (1), Mg(2+) (1)

Swiss-Prot proteins (2 in 2 organisms):
- Bradyrhizobium diazoefficiens (strain JCM 10833 / BCRC 13528 / IAM 13628 / NBRC 14792 / USDA 110): tarD (Q89FH0)
- Escherichia coli (strain K12): fumB (P14407)

This is EC 4.2.1.81, D(-)-tartrate dehydratase.
Class: Lyases (EC 4.-.-.-) > Carbon-oxygen lyases (EC 4.2.-.-) > Hydro-lyases (EC 4.2.1.-)
